Automatic matches of the figure's words to Homo sapiens gene names (unchecked): KLF5, XIAP, DROSHA, TF, BIRC5, NAIP, HSPA9, HDAC2, MT-CO2, XAF1, STAT3, EGFR, PIAS1, MDM2

Caption: The IAP-p53 axis is an essential regulator of a multitude of cellular pathways. P53 is a key transcriptional suppressor of Survivin expression. Upon varying levels of different stress sources such as DNA damage agents, arsenite, heat and metal stress, activated p53 triggers caspase induction and apoptosis initiation via p21 expression and IAP-targeting of micro(mi)RNA biogenesis. Murine double minute 2 homologue (MDM2) as well as BRUCE function as upstream regulators of p53, whose binding arrests and directs it to targeted degradation. In addition, the IAP-p53 axis is also involved in the mediation of autophagy, epidermal growth factor receptor (EGFR)/ signal transducer and activator of transcription 3 (STAT3) pathway, NF-κB and alternative NF-κB pathways (Inhibitor of nuclear factor kappa-B kinase subunit alpha (IKKα)-mediated) under the regulation of MDM2 and histone deacetylase 2 (HDAC2). Details are given in the text. Abbreviations: BIRC5, BIR containing 5; cIAP1, cellular IAP1; cIAP2, cellular IAP2; Cox-2, cyclooxygenase-2; ERK, extracellular signal-regulated kinase; E2F, transcription factor E2F; HSPa9, heat shock protein family A (Hsp70) member 9; JNK, Jun kinase; KLF5, Kruppel-like factor 5; mut-P53, mutated p53; NAIP, neuronal apoptosis inhibitory protein; PGE2, prostaglandin receptor E2; PIAS1, protein inhibitor of activated STAT 1; Rb, Retinoblastoma protein; TF, transcription factor; Topo I, topoisomerase I; XAF1, X-linked inhibitor of apoptosis factor 1; XIAP, X-linked inhibitor of apoptosis protein.
Paper: Tumor Suppressor Protein p53 and Inhibitor of Apoptosis Proteins in Colorectal Cancer—A Promising Signaling Network for Therapeutic Interventions. Ömer Güllülü, et al. Cancers (Basel). 2021 Feb;13(4):624. PMC7916307, Figure 2
Pathway figure: IAP-p53 axis is an essential regulator of a multitude of cellular pathways
